Organism: Mus musculus

Ligands in cell-cell communication lists:
1. Il13 (Interleukin-13): listed by Baccin 2020, Cain 2020, CellChatDB v2, CellTalkDB, ConnectomeDB2025, NicheNet v1, OmniPath ligrecextra, Skelly 2018, Yuzwa 2016; IL4 signalling; secreted signaling; KEGG: mmu04060; inferred from the human pair; stimulation; Interleukin; secreted ligand; curators' verdict: not expressed; PMID 26471366, 20223216, 18451175, 12704343, 21097505, 26192618, 8663118, 12401408, 23972995, 22952195, 14657224, 26755705, 14985454, 11003391, 14610620, 12223527, 11313257, 15099563, 9535722, 20184663, 23180781, 27629921, 23331499, 18250477
2. Il4 (Interleukin-4): listed by Baccin 2020, Cain 2020, CellTalkDB, ConnectomeDB2025, NicheNet v1, OmniPath ligrecextra, Skelly 2018; inferred from the human pair; predicted; Interleukin; secreted ligand; curators' verdict: not expressed; PMID 9130652
3. Lgals3 (Galectin-3): listed by CellTalkDB, ConnectomeDB2025; PMID 29427412

Receptor: Il13ra2
Protein name: Interleukin-13 receptor subunit alpha-2